Compound: Pipobroman
KEGG compound C07362

[Properties]
  Formula: C10H16Br2N2O2
  Exact mass: 353.9579
  Mol weight: 356.05

[Comment]
  Same as: D00467

[Cross-references]
  CAS: 54-91-1
  PubChem: 9566
  ChEBI: 8242
  J-GLOBAL: J4.157B
